Organism: Homo sapiens
Location: Secreted
General function: Involved in complement activation, classical pathway
Specific function: C1q associates with the proenzymes C1r and C1s to yield C1, the first component of the serum complement system. The collagen-like regions of C1q interact with the Ca(2+)-dependent C1r(2)C1s(2) proenzyme complex, and efficient activation of C1 takes place on interaction of the globular heads of C1q with the Fc regions of IgG or IgM antibody present in immune complexes
Domains: Collagen; (PF01391), C1q (PF00386)

Associated metabolites:
Calcium

References:
PMID 14702039, PMID 15489334, PMID 16710414, PMID 1706597, PMID 486087, PMID 12960167, PMID 9777412, PMID 8630118

Protein: Complement C1q subcomponent subunit C (gene C1QC, UniProt P02747, HMDBP07479, locus 1p36.11)